Curated chemical-gene interactions, Comparative Toxicogenomics Database
Organism: Opsanus tau

Effects on cell and tissue processes:
- the compound inhibits the reaction [[Calcimycin co-treated with Tetradecanoylphorbol Acetate] results in increased reactive oxygen species biosynthetic process], in Macrophages (PMID 1723051)
- the compound inhibits the reaction [Calcimycin results in increased reactive oxygen species biosynthetic process], in Macrophages (PMID 1723051)
- the compound inhibits the reaction [Tetradecanoylphorbol Acetate results in increased reactive oxygen species biosynthetic process], in Macrophages (PMID 1723051)
- the compound inhibits the reaction [tributyltin results in increased reactive oxygen species biosynthetic process], in Macrophages (PMID 1723051)

Compound: Trifluoperazine (MeSH D014268)
